RYR1: pathway-derived functional interactions
Reactome functional interaction network. Organism: Homo sapiens.

RYR1 is acted on by [activation] SRI.
RYR1 is acted on by [expression control] EP300.
RYR1 is functionally linked, without direction, to [same complex] ASPH, FKBP1B, TRDN.
RYR1 is functionally linked, without direction, to [same reaction] CALM3.
RYR1 is inhibited by (-) [inhibition] CLIC2.